Curated chemical-gene interactions, Comparative Toxicogenomics Database
Organism: Mus musculus

The compound affects the expression of mRNA:
- Cyp24a1, Cyp27b1, Vdr (PMID 15905206)
- S100g (PMID 15866228)

The compound affects the expression of protein:
- Ptgs2 (PMID 17182828)
- S100g (PMID 15866228)

The compound results in increased expression of mRNA:
- Fgf23 (PMID 15998839)

The compound results in increased expression of protein:
- Fgf23 (PMID 15998839)

The compound results in decreased expression of protein:
- Hsd11b1 (PMID 19918113)

Interactions in context:
- [[USP2 gene mutant form results in increased expression of NHERF4 protein] which results in increased activity of TRPV6 protein] which results in increased uptake of the compound (PMID 26756164)
- Genistein inhibits the reaction [the compound affects the expression of PTGS2 protein] (PMID 17182828)

Compound: Calcium, Dietary (MeSH D002136)
